Text mining of the figure suggests these Homo sapiens genes: IL1R1, NLRP3, HMGB1, GSDMD, AIM2, MAVS, ATP6AP1
Text mining of the figure suggests these Mus musculus genes: Nlrp3, Hmgb1, Gsdmd, Aim2, Mavs, Atp6ap1

Caption: The sophisticated associations of SARS-CoV-2, host system, and cell pyroptosis. Activated TLRs, TNFR, and IL-1R1 pathways induce NF-κB activation to promote pro-inflammatory cytokines production including pro-IL-1β, pro-IL-18, procaspase-1, and NLRP3. The PAMPs and DAMPs caused by SARS-CoV-2 immediately activate the NLRP3 inflammasome to cleave procaspase-1 that subsequently cleaves pro-IL-1β and pro-IL-18. Meanwhile, caspase-1-cleaved GSDMD inserts into the membrane to form pores, leading to cell pyroptosis and contents release. SARS-CoV-2 N protein, NSP5, NSP1, and NSP13 inhibit infected cell pyroptosis via impeding the caspase-1 or GSDMD. On the contrary, more commonly, SARS-CoV-2 promotes cell pyroptosis in various ways. SARS-CoV-2 ORF3a and N protein directly activate the NLRP3 inflammasome. The ion imbalance caused by SARS-CoV-2 ORF3a and E protein and lysosomal dysfunction caused by SARS-CoV-2 ORF3a, ORF7a, and NSP16 both promote the NLRP3 inflammasome activation. In addition, the MAVS pathway activated by SARS-CoV-2 infection causes mitochondria damage and the activation of NF-κB and IRF. Besides, SARS-CoV-2-related ROS production and mtDNA release also activate the NLRP3 inflammasome. Meanwhile, dsDNA and mtDNA-induced AIM2 inflammasome and LPS-induced caspase-4/5/11 also induce cell pyroptosis. From the perspective of the host, the Ang II-AT1R axis and the MBL-MASP-mediated complement system are involved in infected cell pyroptosis. SARS-CoV-2 severe acute respiratory syndrome coronavirus 2, N nucleocapsid, E envelope, ORF open reading frame, NSP nonstructural protein, TLR Toll-like receptor, TNFR tumor necrosis factor receptor, IL-1R1 interleukin-1 receptor 1, NF-κB nuclear factor kappa B, IRF transcription factors interferon regulatory factor, TNF-α tumor necrosis factor-alpha, HMGB1 high mobility group box 1, GSDMD gasdermin-D, Caspase cysteine-aspartic protease, AIM2 absent in melanoma, dsDNA double-stranded DNA, LPS lipopolysaccharide, PAMPs pathogen-associated molecular patterns, DAMPs damage-associated molecular patterns, NLRP3 nucleotide-binding oligomerization domain-like receptor containing pyrin domain 3, ROS reactive oxygen species, mtDNA mitochondrial DNA, Ang II angiotensin II, AT1R Ang II-angiotensin 1 receptor, MBL-MASP mannan-binding lectin (MBL)-MBL-associated serine protease, MAC membrane attack complex, PKR double-stranded RNA-dependent protein kinase, ERGIC endoplasmic reticulum-Golgi intermediate compartment. Created with BioRender
Paper: Cell deaths: Involvement in the pathogenesis and intervention therapy of COVID-19. Xue Li, et al. Signal Transduct Target Ther. 2022;7:186. PMC9189267, F3
Pathway figure: Cell deaths: Involvement in the pathogenesis and intervention therapy of COVID-19
